MNXR134744: R06778

Reaction: diphosphate + H(+) + Coumermic acid + AMP = ATP + 3-amino-4,7-dihydroxy-8-methylcoumarin + Coumeroic acid
Mass and charge balanced.

The same reaction in each source database:
- ModelSEED rxn04593 (R06778): ATP + 3-Amino-4,7-dihydroxy-8-methylcoumarin + Coumeroic acid = PPi + AMP + H+ + Coumermic acid
